veliparib
organism not stated, Comparative Toxicogenomics Database, MeSH C521013

Veliparib results in decreased activity of protein:
- PARP1, PARP2 (PMID 17473206)

Veliparib results in increased phosphorylation of protein:
- TP53 (PMID 33562002)

Effects on cell and tissue processes:
- [veliparib affects cellular response to UV-B] which affects the phosphorylation of TP53 protein (PMID 33562002)
- [veliparib affects cellular response to UV-B] which results in increased positive regulation of autophagy (PMID 33562002)
- [veliparib affects cellular response to UV-B] which results in increased protein lipidation involved in autophagosome assembly (PMID 33562002)
- veliparib results in decreased protein poly-ADP-ribosylation (PMID 33562002)
